A drug

Properties
* Component: Simvastatin, (Sitagliptin phosphate hydrate | Sitagliptin phosphate)

Efficacy
* Antidiabetic

Interactions
* DDI search

Name of this drug: Simvastatin and sitagliptin phosphate
KEGG drug D10258
Also called: Juvisync (TN)

Classification
* Anatomical Therapeutic Chemical (ATC) classification > A ALIMENTARY TRACT AND METABOLISM > A10 DRUGS USED IN DIABETES > A10B BLOOD GLUCOSE LOWERING DRUGS, EXCL. INSULINS > A10BH Dipeptidyl peptidase 4 (DPP-4) inhibitors > A10BH51 Sitagliptin and simvastatin

Comment
* ATC code: A10BH51

Cross-references
* PubChem: 163312289
